Thiouracil
Rattus norvegicus, Comparative Toxicogenomics Database, MeSH D013889

Thiouracil analog results in decreased activity of protein:
- Maob (PMID 24300193)
